# solute carrier family 35, member E4
KEGG ortholog K15286
Symbol: SLC35E4

Functional classification
  KEGG Orthology (KO) > Brite Hierarchies > Protein families: signaling and cellular processes > Transporters
  Transporters > Solute carrier family (SLC) > SLC35: Nucleoside-sugar transporter

Genes in model organisms
  Homo sapiens (human): SLC35E4
  Mus musculus (house mouse): Slc35e4
  Rattus norvegicus (rat): Slc35e4
  Danio rerio (zebrafish): slc35e4

Cross-references
  TC: 2.A.7.24.7
